D-serine degradation

Organisms with evidence: Arabidopsis thaliana, Hordeum vulgare, Oryza sativa, Homo sapiens, Saccharomyces cerevisiae, Corynebacterium striatum, Streptococcus anginosus, Escherichia coli str. K-12 substr. MG1655, Ruegeria pomeroyi DSS-3, Roseovarius nubinhibens ISM, Corynebacterium sp., Gallus gallus, Fusobacterium nucleatum, Salmonella enterica subsp. enterica serovar Typhimurium str. LT2
Source: MetaCyc

Identifier: PWY0-1535
Pathway class: D-Amino Acid Degradation
Part of: D-serine degradation
Linked pathways: D-serine -> serine racemization
Expected taxonomic range: Eukaryota; Bacteria

Reaction steps:
1. D-serine => 2-aminoprop-2-enoate + H2O (RXN-15581)
   enzyme: D-serine ammonia-lyase (pyruvate-forming), gene not recorded (protein serine racemase)
   enzyme: D-serine ammonia-lyase (pyruvate-forming) [Arabidopsis thaliana], encoded by sr (At4g11640)
   enzyme: D-serine ammonia-lyase (pyruvate-forming) [Hordeum vulgare], encoded by sr (A5HUN0)
   enzyme: D-serine ammonia-lyase (pyruvate-forming) [Oryza sativa], encoded by SerR
2. 2-aminoprop-2-enoate => 2-iminopropanoate (RXN-15124; spontaneous)
   enzyme: Cystine lyase CORI3 [Arabidopsis thaliana], encoded by CORI3 (At4g23600)
   enzyme: Cystathionine gamma-lyase [Homo sapiens], encoded by CTH (P32929)
   enzyme: Putative cystathionine beta-lyase [Saccharomyces cerevisiae], encoded by IRC7 (YFR055W); located in cytoplasm
   enzyme: Cystathionine beta-lyase [Saccharomyces cerevisiae], encoded by STR3 (YGL184C); located in peroxisomal membrane
   enzyme: Cysteine-S-conjugate beta-lyase [Corynebacterium striatum], encoded by metC (Q64HC5)
   enzyme: enzyme [Streptococcus anginosus], encoded by lcd (Q8L0M8)
   enzyme: Kynurenine--oxoglutarate transaminase 3 [Homo sapiens], encoded by CCBL2 (Q6YP21)
   enzyme: Kynurenine--oxoglutarate transaminase 1 [Homo sapiens], encoded by CCBL1 (Q16773)
   enzyme: Cystathionine beta-lyase, chloroplastic [Arabidopsis thaliana], encoded by CBL1 (At3g57050)
   enzyme: Cysteine synthase B [Escherichia coli], encoded by cysM (b2421); located in cytosol
   enzyme: Cysteine synthase A [Escherichia coli], encoded by cysK (b2414); located in cytosol
   enzyme: L-cysteate sulfo-lyase [Ruegeria pomeroyi], encoded by cuyA (SPOA0158)
   enzyme: L-cysteate sulfo-lyase [Roseovarius nubinhibens], encoded by cuyA (ISM_09626)
   enzyme: D-cysteine desulfhydrase [Escherichia coli], encoded by dcyD (b1919); located in cytosol
   enzyme: L-serine dehydratase/L-threonine deaminase [Homo sapiens], encoded by SDS (P20132)
   enzyme: Serine dehydratase-like [Homo sapiens], encoded by SDSL (Q96GA7)
   enzyme: L-threonine dehydratase catabolic TdcB [Escherichia coli], encoded by tdcB (b3117); located in cytosol
   enzyme: enzyme [Corynebacterium sp.], encoded by sdaA (Q8NQ09)
   enzyme: L-serine dehydratase TdcG [Escherichia coli], encoded by tdcG (b4471)
   enzyme: L-serine dehydratase 1 [Escherichia coli], encoded by sdaA (b1814); located in cytosol
   enzyme: L-serine dehydratase 2 [Escherichia coli], encoded by sdaB (b2797)
   enzyme: D-serine dehydratase [Escherichia coli], encoded by dsdA (b2366); located in cytosol
   enzyme: D-serine dehydratase [Gallus gallus], encoded by chDSD (A9CP13)
   enzyme: enzyme [Fusobacterium nucleatum], encoded by cdl (Q8L0X3)
   enzyme: Protein MalY [Escherichia coli], encoded by malY (b1622); located in cytosol
   enzyme: Cystathionine beta-lyase MetC [Escherichia coli], encoded by metC (b3008); located in cytosol
   enzyme: UPF0597 protein YhaM [Escherichia coli], encoded by cyuA (b4470); located in cytosol
   enzyme: Tryptophanase [Escherichia coli], encoded by tnaA (b3708); located in cytosol
3. 2-iminopropanoate + H2O => pyruvate + ammonium (EC 3.5.99.10; RXN-15127; spontaneous)
   enzyme: 2-iminopropanoate deaminase [Salmonella enterica], encoded by ridA (STM4458)

Genes (28): sr, SerR, CORI3, CTH, IRC7, STR3, metC, lcd, CCBL2, CCBL1, CBL1, cysM, cysK, cuyA, dcyD, SDS, SDSL, tdcB, sdaA, tdcG, sdaB, dsdA, chDSD, cdl, malY, cyuA, tnaA, ridA
